Cytoplasmic trehalase (treF, b3519, UniProt P62601); also called Alpha,alpha-trehalase, Alpha,alpha-trehalose glucohydrolase

Organism: Escherichia coli K-12 MG1655
EC: 3.2.1.28
Location: Cytoplasm
General function: Involved in catalytic activity
Specific function: Hydrolyzes trehalose to glucose. Could be involved, in cells returning to low osmolarity conditions, in the utilization of the accumulated cytoplasmic trehalose, which was synthesized in response to high osmolarity

Reactions:
Trehalose + Water <=> 2 D-Glucose (R00010)
α,α-trehalose + Water => alpha-D-Glucose + Beta-D-Glucose + b-D-Glucose

Pathways:
Secondary metabolites: Trehalose Biosynthesis and Metabolism (PW000968); Starch and sucrose metabolism (PW000941)

Metabolites:
alpha-D-Glucose; b-D-Glucose; D-Glucose; Trehalose; Water; α,α-trehalose

Gene Ontology:
Function: alpha,alpha-trehalase activity; catalytic activity; hydrolase activity; hydrolase activity, acting on glycosyl bonds; hydrolase activity, hydrolyzing O-glycosyl compounds; trehalase activity
Process: carbohydrate metabolic process; disaccharide metabolic process; metabolic process; oligosaccharide metabolic process; primary metabolic process; trehalose metabolic process

References:
PMID 9278503, PMID 16738553, PMID 8892826, PMID 8041620, PMID 10816581